Organism: Homo sapiens

Regulation collected from pathway and interaction resources:
- Signalling regulators without a cited paper, each activates [this gene product]: MAPK1, MAPK3, PLCG1, PLCG2 [Wang]

Intercellular roles and location: extracellular, intracellular, receptor, secreted, secreted enzyme

Target: PLA2G2E
Identifier: Q9NZK7
Protein name: Group IIE secretory phospholipase A2